Bladder Neoplasm
Organism: Homo sapiens
Source: DisGeNet, disease

Members (123):
- AMFR, ANKFY1, ANPEP, ANXA2R, APOBEC3B, AQP3, ARID1A, AS3MT, ASAP1, ASXL2, ATM, ATP5F1D, BAP1, BIRC3, BPTF, CALHM1, CCNE1, CDH1, CDKN1A, CDKN2A, CHD6, CLPTM1L, CREBBP, CSF3, CXCL8, CYP4B1, EGFR, ENO2, EOMES, EP300, ERBB3, ERCC2, ERCC4, ESPL1, ESR1, ESR2, FANCA, FANCC, FAS, FBXW8, FERMT2, FGFR3, GGH, GLI1, GPX1, GSTM1, GSTO2, GSTP1, GSTZ1, HDAC4
- HMGN5, HOXA9, HRAS, IFNA2, IFNB1, IGF1, IGFBP3, IGFBP5, IGSF21, IL2, ISL1, KDM6A, KLF5, KMT2A, KMT2C, KMT2D, KRAS, KRT16, LAMA2, LIG1, LOXL1, LOXL4, MAGEA9B, MAPK15, MDM4, MPO, MT1A, MT2A, MT3, MTHFR, MTOR, MYC, NAT1, NAT2, NCAN, NCOR1, NOTCH1, NOTCH2, NQO1, NRSN1, OR8S1, PABPC1, POLB, POR, PRDM2, PRSS3, PSCA, PSMB2, PTGS2, RALGPS1
- RASSF1, RB1, RHOA, SLC12A7, SLC19A1, SMC1A, SMC1B, SOD2, SRC, STAG2, TACC3, TBL1XR1, TERT, TFRC, TNF, TP53, TRPV1, TSC1, TYMP, UGT2B7, USP7, VWA3A, YJEFN3